Trim12a (MGI:MGI:1923931)
Organism: Mus musculus
Type: Gene Ontology causal activity model

Other statements:
- Trim12a (located in cytoplasm) [direct assay: PMID 11331580]